iron(III)-[(2,3-dihydroxybenzoylserine)2] complex (cpd46384) in ModelSEED biochemistry

formula C20H16FeN2O11, charge -1, mass 515.192; SMILES O=C1N[C@@H](CO)C(=O)OC[C@H](C(=O)[O-])NC(=O)c2cccc3c2[O][FeH]2([O]c4cccc1c4[O]2)[O]3; InChIKey BAYYDYBPOKJHII-ZVWHLABXSA-M

Synonyms: ferric-[(2,3-dihydroxybenzoylserine)2] complex

MetaCyc CPD-21612

Formed in:
- H2O + 2 H+ + ferric 2,3-dihydroxybenzoylserine <=> 2,3-Dihydroxy-N-benzoyl-L-serine + iron(III)-[(2,3-dihydroxybenzoylserine)2] complex (rxn58408)
- H2O [inside] + ATP [inside] + iron(III)-[(2,3-dihydroxybenzoylserine)2] complex [outside] => ADP [inside] + Phosphate [inside] + H+ [inside] + iron(III)-[(2,3-dihydroxybenzoylserine)2] complex [inside] (rxn58683)
Consumed in:
- H2O + iron(III)-[(2,3-dihydroxybenzoylserine)2] complex <=> 2,3-Dihydroxy-N-benzoyl-L-serine + dihydroxybenzoylserine-iron (rxn59697)